CAD1 (SGD:S000002831)
Organism: Saccharomyces cerevisiae S288C
Type: Gene Ontology causal activity model

Annotated activities:
- CAD1 has DNA-binding transcription activator activity, RNA polymerase II-specific [PMID 9372930]
- CAD1 acts in positive regulation of transcription by RNA polymerase II [PMID 9372930]
- CAD1 acts in positive regulation of transcription by RNA polymerase II (part of cellular response to stress) [PMID 9372930]
Other statements:
- CAD1 (located in cytoplasm) [PMID 17187783]
- CAD1 (located in nucleus) [PMID 15341652]